MNXR206613: reaction in the MetaNetX namespace

Reaction: 2 Lipoxin B4 + 2 H(+) = 2 14,15-DiHETE + O2
Mass and charge balanced.
Compounds:
- Lipoxin B4 (MNXM1560302; vmhM:C06315), C20H31O5, charge -1, SMILES CCCCC[C@H](O)[C@H](O)/C=C/C=C/C=CC=C[C@@H](O)CCCC(=O)[O-]
- H(+) (MNXM1; mnx:PROTON), H, charge 1, SMILES [H+]
- 14,15-DiHETE (MNXM33360; chebi:88459), C20H32O4, charge 0, SMILES CC/C=C\CC(O)C(O)C/C=C\C/C=C\C/C=C\CCCC(=O)O
- O2 (MNXM735438; chebi:15379), O2, charge 0, SMILES O=O

The same reaction in each source database:
- VMH RE3044C: O2 + 2 14,15-DiHETE => 2 Lipoxin B4
- VMH RE3044N: O2 + 2 14,15-DiHETE => 2 Lipoxin B4
